An enzyme

Reaction
  L-asparagine = 3-cyanoalanine + H2O

Reactions in KEGG
  L-Asparagine <=> 3-Cyano-L-alanine + H2O (R01267)

Substrates
  L-asparagine

Products
  3-cyanoalanine; H2O

Pathways
  Cyanoamino acid metabolism (map00460)
  Metabolic pathways (map01100)
  Biosynthesis of secondary metabolites (map01110)

The enzyme described above: 3-cyanoalanine hydratase
EC 4.2.1.65
Class: Lyases > Carbon-oxygen lyases > Hydro-lyases
Systematic name: L-asparagine hydro-lyase (3-cyanoalanine-forming)
Also called: beta-cyanoalanine hydrolase; beta-cyanoalanine hydratase; beta-CNAla hydrolase; beta-CNA nitrilase; L-asparagine hydro-lyase

Orthologs
  beta-cyano-L-alanine hydratase/nitrilase (NIT4, K13035): Arabidopsis NIT4

History
  EC 4.2.1.65 created 1976

References
  Castric PA et al. Cyanide metabolism in higher plants. V. The formation of asparagine from  -cyanoalanine. Arch Biochem Biophys 152:62-9 (1972) PMID:4627358
